Reaction: dATP + Carbamate <-> Carbamoyl phosphate + dADP (SABIO-RK)

Enterococcus faecalis: carbamate kinase (EC 2.7.2.2).
  - dADP + Carbamoyl phosphate => Carbamate + dATP; rate law Rapid equilibrium random; pH 8, 30 °C; concentration(Mg2+) 0.001 M, concentration(unknown compound) 0.001 mg/ml, Km(Carbamoyl phosphate) 0.002 ± 0.0004 M, Km(dADP) 6e-05 ± 8e-06 M, Vmax 0.004 ± 0.0002667 mol s^-1 g^-1, Kd(dADP) 0.00014 ± 9e-06 M, Kd(Carbamoyl phosphate) 0.0047 ± 0.00107 M
  - Carbamate + dATP => dADP + Carbamoyl phosphate; rate law Rapid equilibrium random; pH 8, 30 °C; concentration(Mg2+) 0.001 M, concentration(unknown compound) 0.002 mg/ml, Kd(Carbamate) 0.01153 ± 0.00067 M, Vmax 0.001117 ± 6.667e-05 mol s^-1 g^-1, Km(Carbamate) 0.0038 ± 0.00012 M, Kd(dATP) 0.0016 ± 0.00017 M, Km(dATP) 0.0005 ± 5e-05 M
  - dADP + Carbamoyl phosphate => dATP + Carbamate; rate law Competitive product inhibition; pH 8, 30 °C; Ki(dATP) 0.0014 ± 0.00013 M, concentration(Carbamoyl phosphate) 0.005 M, Ki(dATP) 0.00102 M, concentration(unknown compound) 0.001 mg/ml, concentration(Mg2+) 0.001 M
  - dATP + Carbamate => Carbamoyl phosphate + dADP; rate law Competitive product inhibition; pH 8, 30 °C; concentration(dATP) 0.0002 to 0.002 M, concentration(unknown compound) 0.002 mg/ml, concentration(Mg2+) 0.001 M, Ki(dADP) 0.0001 M, Ki(dADP) 0.00019 ± 7e-06 M, concentration(Carbamate) 0.006 M, concentration(dADP) 0 to 0.00045 M
  - dADP + Carbamoyl phosphate => Carbamate + dATP; rate law Competitive product inhibition; pH 8, 30 °C; concentration(unknown compound) 0.001 mg/ml, concentration(dADP) 0.0002 M, concentration(Mg2+) 0.001 M, Ki(Carbamate) 0.01522 M, Ki(Carbamate) 0.01875 ± 0.001 M
  - Carbamate + dATP => Carbamoyl phosphate + dADP; rate law Competitive product inhibition; pH 8, 30 °C; concentration(dATP) 0.0008 M, Ki(Carbamoyl phosphate) 0.00213 M, concentration(unknown compound) 0.002 mg/ml, concentration(Mg2+) 0.001 M, Ki(Carbamoyl phosphate) 0.006 ± 0.00062 M
  - dADP + Carbamoyl phosphate => Carbamate + dATP; rate law Noncompetitive product inhibition; pH 8, 30 °C; concentration(dADP) 0.0002 M, concentration(unknown compound) 0.001 mg/ml, Ki(dATP) 0.00024 ± 2e-05 M, concentration(Mg2+) 0.001 M, Ki(dADP) 5e-05 M
  - dADP + Carbamoyl phosphate => Carbamate + dATP; rate law Noncompetitive product inhibition; pH 8, 30 °C; concentration(Mg2+) 0.001 M, Ki(dADP) 0.012 ± 0.00152 M, concentration(unknown compound) 0.001 mg/ml, concentration(Carbamate) 0 to 0.015 M, concentration(Carbamoyl phosphate) 0.005 M, concentration(dADP) 0.00025 to 0.002 M, Ki(dADP) 0.00342 M
  - dATP + Carbamate => dADP + Carbamoyl phosphate; rate law Noncompetitive product inhibition; pH 8, 30 °C; Ki(dADP) 0.0002 ± 2e-05 M, concentration(unknown compound) 0.002 mg/ml, concentration(dATP) 0.0008 M, concentration(Mg2+) 0.001 M, Ki(dADP) 7e-05 M
  - Carbamate + dATP => dADP + Carbamoyl phosphate; rate law Noncompetitive product inhibition; pH 8, 30 °C; Ki(Carbamoyl phosphate) 0.0055 ± 0.0004 M, concentration(unknown compound) 0.002 mg/ml, concentration(Mg2+) 0.001 M, concentration(dATP) 0.0008 M, Ki(Carbamoyl phosphate) 0.00213 M